MNXR142699: Biomass function

Reaction: 0.512102766 diphosphate (MNXM11) + 29.83030991 ADP (MNXM40333) + 29.83030991 phosphate (MNXM9) = BIOMASS + 0.085375963 UTP (MNXM1101474) + 0.102935005 GTP (MNXM1103553) + 0.097355132 CTP (MNXM1103718) + 0.449091248 L-alanine (MNXM1105732) + 0.427292446 L-leucine (MNXM1106761) + 0.096216462 L-histidine (MNXM1107769) + 0.208891647 L-asparagine (MNXM1107821) + 0.222059892 L-proline (MNXM114) + 0.387642487 L-lysine (MNXM1364268) + 0.257573151 L-aspartate (MNXM1364497) + 0.255370881 L-threonine (MNXM142) + 0.049863661 Phosphatidylethanolamine (MNXM162287) + 0.001719437 Phosphatidate(2-) (MNXM162299) + 0.02137014 Sphingomyelin betaine (MNXM162558) + 0.32262571 L-valine (MNXM199) + 0.035778189 dATP (MNXM286) + 0.476689682 glycine (MNXM29) + 0.025172729 dGTP (MNXM344) + 0.025172729 dCTP (MNXM360) + 0.353206758 L-glutamine (MNXM37) + 0.035778189 dTTP (MNXM394) + 29.93484474 ATP (MNXM3) + 0.001473803 Phosphatidylglycerol(1-) (MNXM725994) + 0.086970857 cholesterol (MNXM726122) + 0.130185913 Phosphatidylcholine (MNXM726694) + 0.220171565 L-isoleucine (MNXM728337) + 0.018176901 1-phosphatidyl-1D-myo-inositol(1-) (MNXM730338) + 0.006632113 Cardiolipin (MNXM731151) + 0.016457464 Phosphatidylserine (MNXM732666) + 0.010836772 Triglyceride (MNXM732997) + 0.32299952 L-serine (MNXM737787) + 0.083083581 L-cysteine (MNXM738068) + 0.105583014 L-methionine (MNXM738804) + 0.24692711 L-arginine (MNXM739527) + 0.055982301 Cholesterol ester (MNXM740185) + 0.303246063 L-glutamate (MNXM741173) + 0.025172972 L-tryptophan (MNXM741553) + 0.186720668 L-phenylalanine (MNXM741664) + 0.131253338 L-tyrosine (MNXM76) + 0.025685906 Glycogen, structure 2 (glycogenin-1,6-{7[1,4-Glc], 4[1,4-Glc]}) (MNXM8681) + 24.74849172 H2O (WATER)
Not balanced or not checked.
Compounds:
- diphosphate (MNXM11; chebi:33019), HO7P2, charge -3, SMILES [H]OP(=O)([O-])OP(=O)([O-])[O-]
- ADP (MNXM40333; chebi:456216), C10H12N5O10P2, charge -3, SMILES NC1=NC=NC2=C1N=CN2[C@@H]1O[C@H](COP(=O)([O-])OP(=O)([O-])[O-])[C@@H](O)[C@H]1O
- phosphate (MNXM9; chebi:43474), HO4P, charge -2, SMILES [H]OP(=O)([O-])[O-]
- BIOMASS (BIOMASS; mnx:BIOMASS)
- UTP (MNXM1101474; chebi:46398), C9H11N2O15P3, charge -4, SMILES O=C1C=CN([C@@H]2O[C@H](COP(=O)([O-])OP(=O)([O-])OP(=O)([O-])[O-])[C@@H](O)[C@H]2O)C(=O)N1
- GTP (MNXM1103553; chebi:37565), C10H12N5O14P3, charge -4, SMILES NC1=NC2=C(N=CN2[C@@H]2O[C@H](COP(=O)([O-])OP(=O)([O-])OP(=O)([O-])[O-])[C@@H](O)[C@H]2O)C(=O)N1
- CTP (MNXM1103718; chebi:37563), C9H12N3O14P3, charge -4, SMILES NC1=NC(=O)N([C@@H]2O[C@H](COP(=O)([O-])OP(=O)([O-])OP(=O)([O-])[O-])[C@@H](O)[C@H]2O)C=C1
- L-alanine (MNXM1105732; chebi:57972), C3H7NO2, charge 0, SMILES C[C@H]([NH3+])C(=O)[O-]
- L-leucine (MNXM1106761; chebi:57427), C6H13NO2, charge 0, SMILES CC(C)C[C@H]([NH3+])C(=O)[O-]
- L-histidine (MNXM1107769; chebi:57595), C6H9N3O2, charge 0, SMILES [NH3+][C@@H](CC1=CNC=N1)C(=O)[O-]
- L-asparagine (MNXM1107821; chebi:58048), C4H8N2O3, charge 0, SMILES NC(=O)C[C@H]([NH3+])C(=O)[O-]
- L-proline (MNXM114; chebi:60039), C5H9NO2, charge 0, SMILES O=C([O-])[C@@H]1CCC[NH2+]1
- L-lysine (MNXM1364268; chebi:32551), C6H15N2O2, charge 1, SMILES [NH3+]CCCC[C@H]([NH3+])C(=O)[O-]
- L-aspartate (MNXM1364497; chebi:29991), C4H6NO4, charge -1, SMILES [NH3+][C@@H](CC(=O)[O-])C(=O)[O-]
- L-threonine (MNXM142; chebi:57926), C4H9NO3, charge 0, SMILES C[C@@H](O)[C@H]([NH3+])C(=O)[O-]
- Phosphatidylethanolamine (MNXM162287; biggM:pe_cho), C7H12NO8P*2, charge 0, SMILES [*]C(=O)OCC(COP(=O)(O)OCCN)OC([*])=O
- Phosphatidate(2-) (MNXM162299; biggM:pa_cho)
- Sphingomyelin betaine (MNXM162558; biggM:sphmyln_cho)
- L-valine (MNXM199; chebi:57762), C5H11NO2, charge 0, SMILES CC(C)[C@H]([NH3+])C(=O)[O-]
- dATP (MNXM286; chebi:61404), C10H12N5O12P3, charge -4, SMILES NC1=NC=NC2=C1N=CN2[C@H]1C[C@H](O)[C@@H](COP(=O)([O-])OP(=O)([O-])OP(=O)([O-])[O-])O1
- glycine (MNXM29; chebi:57305), C2H5NO2, charge 0, SMILES [NH3+]CC(=O)[O-]
- dGTP (MNXM344; chebi:61429), C10H12N5O13P3, charge -4, SMILES NC1=NC2=C(N=CN2[C@H]2C[C@H](O)[C@@H](COP(=O)([O-])OP(=O)([O-])OP(=O)([O-])[O-])O2)C(=O)N1
- dCTP (MNXM360; chebi:61481), C9H12N3O13P3, charge -4, SMILES NC1=NC(=O)N([C@H]2C[C@H](O)[C@@H](COP(=O)([O-])OP(=O)([O-])OP(=O)([O-])[O-])O2)C=C1
- L-glutamine (MNXM37; chebi:58359), C5H10N2O3, charge 0, SMILES NC(=O)CC[C@H]([NH3+])C(=O)[O-]
- dTTP (MNXM394; chebi:37568), C10H13N2O14P3, charge -4, SMILES CC1=CN([C@H]2C[C@H](O)[C@@H](COP(=O)([O-])OP(=O)([O-])OP(=O)([O-])[O-])O2)C(=O)NC1=O
- ATP (MNXM3; chebi:30616), C10H12N5O13P3, charge -4, SMILES NC1=NC=NC2=C1N=CN2[C@@H]1O[C@H](COP(=O)([O-])OP(=O)([O-])OP(=O)([O-])[O-])[C@@H](O)[C@H]1O
- Phosphatidylglycerol(1-) (MNXM725994; biggM:pglyc_cho), C8H12O10P*2, charge -1, SMILES [*]C(=O)OCC(COP(=O)([O-])OCC(O)CO)OC([*])=O
- cholesterol (MNXM726122; chebi:16113), C27H46O, charge 0, SMILES CC(C)CCC[C@@H](C)[C@H]1CC[C@H]2[C@@H]3CC=C4C[C@@H](O)CC[C@]4(C)[C@H]3CC[C@]12C
- Phosphatidylcholine (MNXM726694; biggM:pchol_cho), C10H18NO8P*2, charge 0, SMILES [*]C(=O)OCC(COP(=O)([O-])OCC[N+](C)(C)C)OC([*])=O
- L-isoleucine (MNXM728337; chebi:58045), C6H13NO2, charge 0, SMILES CC[C@H](C)[C@H]([NH3+])C(=O)[O-]
- 1-phosphatidyl-1D-myo-inositol(1-) (MNXM730338; biggM:pail_cho)
- Cardiolipin (MNXM731151; biggM:clpn_cho), C13H16O17P2*4, charge -2, SMILES [*]C(=O)OC[C@H](COP(=O)([O-])OCC(O)COP(=O)([O-])OC[C@@H](COC([*])=O)OC([*])=O)OC([*])=O
- Phosphatidylserine (MNXM732666; biggM:ps_cho), C8H11NO10P*2, charge -1, SMILES [*]C(=O)OCC(COP(=O)([O-])OC[C@H](N)C(=O)O)OC([*])=O
- Triglyceride (MNXM732997; biggM:tag_cho), C6H5O6*3, charge 0, SMILES [*]C(=O)OCC(COC([*])=O)OC([*])=O
- L-serine (MNXM737787; chebi:33384), C3H7NO3, charge 0, SMILES [NH3+][C@@H](CO)C(=O)[O-]
- L-cysteine (MNXM738068; chebi:35235), C3H7NO2S, charge 0, SMILES [NH3+][C@@H](CS)C(=O)[O-]
- L-methionine (MNXM738804; chebi:57844), C5H11NO2S, charge 0, SMILES CSCC[C@H]([NH3+])C(=O)[O-]
- L-arginine (MNXM739527; chebi:32682), C6H15N4O2, charge 1, SMILES NC(=[NH2+])NCCC[C@H]([NH3+])C(=O)[O-]
- Cholesterol ester (MNXM740185; biggM:xolest_cho), C28H45O2*, charge 0, SMILES [*]C(=O)O[C@H]1CC[C@@]2(C)C(=CC[C@H]3[C@@H]4CC[C@H]([C@H](C)CCCC(C)C)[C@@]4(C)CC[C@@H]32)C1
- L-glutamate (MNXM741173; chebi:29985), C5H8NO4, charge -1, SMILES [NH3+][C@@H](CCC(=O)[O-])C(=O)[O-]
- L-tryptophan (MNXM741553; chebi:57912), C11H12N2O2, charge 0, SMILES [NH3+][C@@H](CC1=CNC2=C1C=CC=C2)C(=O)[O-]
- L-phenylalanine (MNXM741664; chebi:58095), C9H11NO2, charge 0, SMILES [NH3+][C@@H](CC1=CC=CC=C1)C(=O)[O-]
- L-tyrosine (MNXM76; chebi:58315), C9H11NO3, charge 0, SMILES [NH3+][C@@H](CC1=CC=C(O)C=C1)C(=O)[O-]
- Glycogen, structure 2 (glycogenin-1,6-{7[1,4-Glc], 4[1,4-Glc]}) (MNXM8681; biggM:glygn2)
- H2O (WATER; mnx:WATER), H2O, charge 0, SMILES [H]O[H]

The same reaction in each source database:
- BiGG BIOMASS_cho (Biomass function): 29.83030991 ADP C10H12N5O10P2 + 29.83030991 H+ + 29.83030991 Phosphate + 0.512102766 Diphosphate = BIOMASS + 0.449091248 L-Alanine + 0.24692711 L-Arginine + 0.208891647 L-Asparagine + 0.257573151 L-Aspartate + 29.93484474 ATP C10H12N5O13P3 + 0.097355132 CTP C9H12N3O14P3 + 0.083083581 L-Cysteine + 0.035778189 DATP C10H12N5O12P3 + 0.025172729 DCTP C9H12N3O13P3 + 0.025172729 DGTP C10H12N5O13P3 + 0.035778189 DTTP C10H13N2O14P3 + 0.353206758 L-Glutamine + 0.303246063 L-Glutamate + 0.476689682 Glycine + 0.102935005 GTP C10H12N5O14P3 + 24.74849172 H2O H2O + 0.096216462 L-Histidine + 0.220171565 L-Isoleucine + 0.427292446 L-Leucine + 0.387642487 L-Lysine + 0.105583014 L-Methionine + 0.186720668 L-Phenylalanine + 0.222059892 L-Proline + 0.32299952 L-Serine + 0.255370881 L-Threonine + 0.025172972 L-Tryptophan + 0.131253338 L-Tyrosine + 0.085375963 UTP C9H11N2O15P3 + 0.32262571 L-Valine + 0.086970857 Chsterol c + 0.025685906 Glycogen, structure 2 (glycogenin-1,6-{7[1,4-Glc], 4[1,4-Glc]}) + 0.006632113 Cardiolipin + 0.001719437 Phosphatidate(2-) + 0.018176901 1-phosphatidyl-1D-myo-inositol(1-) + 0.130185913 Phosphatidylcholine + 0.049863661 Phosphatidylethanolamine + 0.001473803 Phosphatidylglycerol(1-) + 0.016457464 Phosphatidylserine + 0.02137014 Sphingomyelin betaine + 0.010836772 Triglyceride + 0.055982301 Cholesterol ester
